Chlorpyrifos
Oryzias latipes, Comparative Toxicogenomics Database, MeSH D004390

Effects on cell and tissue processes:
- [Chlorpyrifos affects the susceptibility to Testosterone] which results in increased negative regulation of intracellular estrogen receptor signaling pathway, in Tissues (PMID 28728110)
